Pathway: tRNA-queuosine biosynthesis
Organism: Francisella tularensis subsp. tularensis (strain WY96-3418)

Class: tRNA modification

Member: S-adenosylmethionine:tRNA ribosyltransferase-isomerase, gene queA (FTW_0731), UniProt A4IXG2, EC 2.4.99.17
  7-aminomethyl-7-carbaguanosine(34) in tRNA + S-adenosyl-L-methionine = epoxyqueuosine(34) in tRNA + adenine + L-methionine + 2 H(+) [RHEA:32155]
  Location: Cytoplasm
  Function: Transfers and isomerizes the ribose moiety from AdoMet to the 7-aminomethyl group of 7-deazaguanine (preQ1-tRNA) to give epoxyqueuosine (oQ-tRNA).
  Evidence for the pathway: by sequence model
Member: Queuine tRNA-ribosyltransferase, gene tgt (FTW_1153), UniProt A4IYF8, EC 2.4.2.29
  7-aminomethyl-7-carbaguanine + guanosine(34) in tRNA = 7-aminomethyl-7-carbaguanosine(34) in tRNA + guanine [RHEA:24104]
  Cofactors: Zn(2+)
  Function: Catalyzes the base-exchange of a guanine (G) residue with the queuine precursor 7-aminomethyl-7-deazaguanine (PreQ1) at position 34 (anticodon wobble position) in tRNAs with GU(N) anticodons (tRNA-Asp, -Asn, -His and -Tyr). Catalysis occurs through a double-displacement mechanism. The nucleophile active site attacks the C1' of nucleotide 34 to detach the guanine base from the RNA, forming a covalent enzyme-RNA intermediate. The proton acceptor active site deprotonates the incoming PreQ1, allowing a nucleophilic attack on the C1' of the ribose to form the product. After dissociation, two additional enzymatic reactions on the tRNA convert PreQ1 to queuine (Q), resulting in the hypermodified nucleoside queuosine (7-(((4,5-cis-dihydroxy-2-cyclopenten-1-yl)amino)methyl)-7-deazaguanosine).
  Evidence for the pathway: by sequence model
